Stimuli responses of EET-related metabolic pathways of four abundantly shown Geobacteraceae OCSs
Comparative metatranscriptomics reveals extracellular electron transfer pathways conferring microbial adaptivity to surface redox potential changes. Shun’ichi Ishii, et al. ISME J. 2018 Dec;12(12):2844-2863. PMC6246609, Fig. 7

Stimuli responses of EET-related metabolic pathways of four abundantly shown Geobacteraceae OCSs. EET-related metabolic pathway map constructed by gene expression profiles of selected marker genes (refer to Supplementary Fig. ) in the OCS H1geo(pan) (a), H2/M4geo (b), L1/M1geo(pan) (c), and M3ppro (d). The operational variable-associated metabolic flows and electron (e-) flow are analyzed by the wCCA analysis (Supplementary Fig. -). Sucrose-consuming EET (Sucrose EET) pathway was shown by yellow arrows, acetate-consuming EET (Acetate EET) pathway was shown by red arrows, and open circuit responses were shown by blue arrows with the detailed description about OC responses for each OCS in the blue box. Genes coding MH-cytC proteins for EET reactions are shown as oval (Names are described inside)
